Reaction: 3,3',5-triiodo-L-thyronine + [unspecified degradation products] = 3,3',5-triiodo-L-thyronine residue + H2O
Not balanced or not checked.

The same reaction in each source database:
- MetaCyc: a [thyroglobulin]-triiodothyronine + H2O => 3,5,3'-triiodo-L-thyronine + [unspecified degradation products]
- ModelSEED: H2O + Thyroglobulin-triiodothyronines = T3 + Unspecified-Degradation-Products

Names: RXN-10474.c; RXN-10474.l

Source identifiers: MetaCyc RXN-10474, ModelSEED rxn20948, ModelSEED rxn20949
MetaNetX MNXR116394
